18-hydroxy-(9,10)-epoxy-octadecanoate
=====================================

SwissLipids class SLM:000597883.
Parent class: Hydroxy saturated fatty acids; Epoxyoctadecanoates
Formula: C18H33O4
SMILES: C1(CCCCCCCC(=O)[O-])C(CCCCCCCCO)O1
ChEBI: CHEBI:137457
Lipid structures in the class: 2
PMIDs: 15145985